verbascose
Homo sapiens, Comparative Toxicogenomics Database, MeSH C570815

Interactions in context:
- verbascose inhibits the reaction [[lipopolysaccharide, Escherichia coli O111 B4 co-treated with IFNG protein] results in increased secretion of CXCL8 protein] (PMID 33130239)
- [Gallic Acid co-treated with Butyric Acid co-treated with verbascose] affects the reaction [[lipopolysaccharide, Escherichia coli O111 B4 co-treated with IFNG protein] results in increased secretion of IL1B protein] (PMID 33130239)
- verbascose affects the reaction [[lipopolysaccharide, Escherichia coli O111 B4 co-treated with IFNG protein] results in increased secretion of IL1B protein] (PMID 33130239)
- verbascose promotes the reaction [[lipopolysaccharide, Escherichia coli O111 B4 co-treated with IFNG protein] results in increased secretion of TNF protein] (PMID 33130239)

Effects on cell and tissue processes:
- [Gallic Acid co-treated with Butyric Acid co-treated with verbascose] results in increased cellular metabolic process, in THP-1 Cells (PMID 33130239)
- verbascose affects the reaction [[lipopolysaccharide, Escherichia coli O111 B4 co-treated with IFNG protein] results in increased cellular metabolic process], in THP-1 Cells (PMID 33130239)
- verbascose results in increased cellular metabolic process, in THP-1 Cells (PMID 33130239)
- [Gallic Acid co-treated with Butyric Acid co-treated with verbascose] promotes the reaction [[lipopolysaccharide, Escherichia coli O111 B4 co-treated with IFNG protein] results in increased lactate dehydrogenase activity], in THP-1 Cells (PMID 33130239)
- [Gallic Acid co-treated with Butyric Acid co-treated with verbascose] results in increased lactate dehydrogenase activity, in THP-1 Cells (PMID 33130239)
- verbascose affects lactate dehydrogenase activity, in THP-1 Cells (PMID 33130239)
- [Gallic Acid co-treated with Butyric Acid co-treated with verbascose] inhibits the reaction [[[lipopolysaccharide, Escherichia coli O111 B4 co-treated with IFNG protein] affects nitrogen compound metabolic process] which results in increased secretion of Nitrites], in THP-1 Cells (PMID 33130239)
- verbascose inhibits the reaction [[[lipopolysaccharide, Escherichia coli O111 B4 co-treated with IFNG protein] affects nitrogen compound metabolic process] which results in increased secretion of Nitrites], in THP-1 Cells (PMID 33130239)
- [Gallic Acid co-treated with Butyric Acid co-treated with verbascose co-treated with IFNG protein] affects reactive oxygen species metabolic process, in Caco-2 Cells (PMID 33130239)
- [[Gallic Acid co-treated with Butyric Acid co-treated with verbascose co-treated with IFNG protein] affects reactive oxygen species metabolic process] which results in increased abundance of Reactive Oxygen Species, in Caco-2 Cells (PMID 33130239)
- [verbascose co-treated with IFNG protein] affects reactive oxygen species metabolic process, in Caco-2 Cells (PMID 33130239)
- [[verbascose co-treated with IFNG protein] affects reactive oxygen species metabolic process] which results in increased abundance of Reactive Oxygen Species, in Caco-2 Cells (PMID 33130239)
- [verbascose co-treated with IFNG protein co-treated with lipopolysaccharide, Escherichia coli O111 B4] affects reactive oxygen species metabolic process, in THP-1 Cells (PMID 33130239)
- [[verbascose co-treated with IFNG protein co-treated with lipopolysaccharide, Escherichia coli O111 B4] affects reactive oxygen species metabolic process] which results in decreased abundance of Reactive Oxygen Species, in THP-1 Cells (PMID 33130239)
